Organism: Mus musculus

Ligands in cell-cell communication lists:
- Rb1 (Retinoblastoma-associated protein): listed by Ding 2016

Receptor: Suv39h1
Protein name: Histone-lysine N-methyltransferase SUV39H1